VAL-tRNAs (cpd28318) in ModelSEED biochemistry

formula C28H35N11O21P3R, charge -2; SMILES *OP(=O)(O)OC[C@H]1O[C@@H](n2ccc(N)nc2=O)[C@H](O)[C@@H]1OP(=O)([O-])OC[C@H]1O[C@@H](n2ccc(N)nc2=O)[C@H](O)[C@@H]1OP(=O)([O-])OC[C@H]1O[C@@H](n2cnc3c(N)ncnc32)[C@H](O)[C@@H]1O

Synonyms: a tRNAVal

MetaCyc VAL-tRNAs

Consumed in:
- ATP + L-Valine + VAL-tRNAs <=> PPi + AMP + H+ + Charged-VAL-tRNAs (rxn27438, EC 6.1.1.9)
- ATP + L-Valine + VAL-tRNAs <=> PPi + AMP (rxn44277, EC 6.1.1.9)